# malonyl-[acp] decarboxylase
EC 4.1.1.124
Class: Lyases > Carbon-carbon lyases > Carboxy-lyases
Systematic name: malonyl-[acyl-carrier protein] carboxy-lyase
Also called: decarboxylative ketosynthase; bryQ (gene name); mupG (gene name); pksF (gene name); curC (gene name); jamG (gene name); pedM (gene name)

Reaction
  malonyl-[acp] = acetyl-[acp] + CO2

Reactions in KEGG
  Malonyl-[acyl-carrier protein] <=> Acetyl-[acyl-carrier protein] + CO2 (R09482)

Substrates
  malonyl-[acp]

Products
  acetyl-[acp]; CO2

Comment
  This family of enzymes participates in a process that introduces a methyl branch into nascent polyketide products. The process begins with EC 4.1.1.124, malonyl-[acp] decarboxylase, which converts the common extender unit malonyl-[acp] to acetyl-[acp]. The enzyme is a mutated form of a ketosynthase enzyme, in which a Cys residue in the active site is modified to a Ser residue, leaving the decarboxylase function intact, but nulifying the ability of the enzyme to form a carbon-carbon bond. Next, EC 2.3.3.22, 3-carboxymethyl-3-hydroxy-acyl-[acp] synthase, utilizes the acetyl group to introduce the branch at the beta position of 3-oxoacyl intermediates attached to a polyketide synthase, forming a 3-hydroxy-3-carboxymethyl intermediate. This is followed by dehydration catalysed by EC 4.2.1.181, 3-carboxymethyl-3-hydroxy-acyl-[acp] dehydratase (often referred to as an ECH1 domain), leaving a 3-carboxymethyl group and forming a double bond between the alpha and beta carbons. The process concludes with decarboxylation catalysed by EC 4.1.1.125, 4-carboxy-3-alkylbut-2-enoyl-[acp] decarboxylase (often referred to as an ECH2 domain), leaving a methyl branch at the beta carbon. The enzymes are usually encoded by a cluster of genes referred to as an "HMGS cassette", based on the similarity of the key enzyme to EC 2.3.3.10, hydroxymethylglutaryl-CoA synthase. cf. EC 4.1.1.87, malonyl-[malonate decarboxylase] decarboxylase.

Orthologs
  malonyl-[acp] decarboxylase (pksF, curC, K00646)

History
  EC 4.1.1.124 created 2023

References
  Simunovic V and Muller R. 3-hydroxy-3-methylglutaryl-CoA-like synthases direct the formation of methyl and ethyl side groups in the biosynthesis of the antibiotic myxovirescin A. Chembiochem 8:497-500 (2007) PMID:17330904
  Wu J et al. In vivo mutational analysis of the mupirocin gene cluster reveals labile points in the biosynthetic pathway: the "leaky hosepipe" mechanism. Chembiochem 9:1500-8 (2008) PMID:18465759
  Buchholz TJ et al. Polyketide beta-branching in bryostatin biosynthesis: identification of surrogate acetyl-ACP donors for BryR, an HMG-ACP synthase. Chem Biol 17:1092-100 (2010) PMID:21035732
